Complex: MutSgamma meiotic recombination complex
Organism: Homo sapiens
Complex Portal accession: CPX-9881
Also called: MSH4-MSH5 complex

Binds to double Holliday Junctions and other DNA repair intermediates. Binding physically entraps at least one, and possibly two, duplexes of double-stranded DNA, thereby stabilising the recombination intermediate.

Gene Ontology: DNA repair complex (GO:1990391); reciprocal meiotic recombination (GO:0007131)

Components:
- MSH4 (MutS protein homolog 4, UniProt O15457)
- MSH5 (MutS protein homolog 5, UniProt O43196)

Disease: An autosomal recessive disorder characterized by male infertility due to non-obstructive azoospermia. Testicular histopathology reveals no round spermatids or spermatozoa in the seminiferous tubules of SPGF2 patients, consistent with meiotic arrest. [MONDO:0007161].; A form of premature ovarian failure, an ovarian disorder defined as the cessation of ovarian function under the age of 40 years. It is characterized by oligomenorrhea or amenorrhea, in the presence of elevated levels of serum gonadotropins and low estradiol. POF20 inheritance is autosomal recessive. [MONDO:0030975].; An ovarian disorder defined as the cessation of ovarian function under the age of 40 years. It is characterized by oligomenorrhea or amenorrhea, in the presence of elevated levels of serum gonadotropins and low estradiol. [MONDO:0044317].; An autosomal recessive male infertility disorder characterized by non-obstructive azoospermia due to complete meiotic arrest at the spermatocyte zygotene or pachytene stage. Some men exhibit reduced testicular volume and/or reduced testosterone level [MONDO:0030972].
Reactome: R-HSA-914109
Evidence: physical interaction evidence used in manual assertion (ECO:0000353); intact:EBI-6092775
References: PMID 38348856, PMID 22401567